Reaction: H2O + 1-Monobutyrin <-> Glycerol + Butanoate (SABIO-RK)

Homo sapiens: triacylglycerol lipase (EC 3.1.1.3).
  - 1-Monobutyrin + H2O => Butanoate + Glycerol; pH 7.5, 25 °C; Km(1-Monobutyrin) 0.0087 M, concentration(Taurocholate) 0.002 M